MNXR123560: trans-eicos-2-enoyl-[acyl-carrier protein] reductase (NADPH, B-specific)

Reaction: NADH (MNXM10) + O-[S-(2E-eicosenoylpantetheine)-4'-phosphoryl]-L-serine residue (MNXM13135) + H(+) (MNXM1) = O-(S-eicosanoylpantetheine-4'-phosphoryl)-L-serine residue (MNXM8318) + NAD(+) (MNXM8)
Mass and charge balanced.
Compounds:
- NADH (MNXM10; chebi:57945), C21H27N7O14P2, charge -2, SMILES NC(=O)C1=CN([C@@H]2O[C@H](COP(=O)([O-])OP(=O)([O-])OC[C@H]3O[C@@H](N4C=NC5=C4N=CN=C5N)[C@H](O)[C@@H]3O)[C@@H](O)[C@H]2O)C=CC1
- O-[S-(2E-eicosenoylpantetheine)-4'-phosphoryl]-L-serine residue (MNXM13135; chebi:87847), C34H61N3O9PS*2, charge -1, SMILES [*]N[C@@H](COP(=O)([O-])OCC(C)(C)[C@@H](O)C(=O)NCCC(=O)NCCSC(=O)/C=C/CCCCCCCCCCCCCCCCC)C([*])=O
- H(+) (MNXM1; mnx:PROTON), H, charge 1, SMILES [H+]
- O-(S-eicosanoylpantetheine-4'-phosphoryl)-L-serine residue (MNXM8318; chebi:87848), C34H63N3O9PS*2, charge -1, SMILES [*]N[C@@H](COP(=O)([O-])OCC(C)(C)[C@@H](O)C(=O)NCCC(=O)NCCSC(=O)CCCCCCCCCCCCCCCCCCC)C([*])=O
- NAD(+) (MNXM8; chebi:57540), C21H26N7O14P2, charge -1, SMILES NC(=O)C1=CC=C[N+]([C@@H]2O[C@H](COP(=O)([O-])OP(=O)([O-])OC[C@H]3O[C@@H](N4C=NC5=C4N=CN=C5N)[C@H](O)[C@@H]3O)[C@@H](O)[C@H]2O)=C1
EC numbers: 1.3.1.9 (enoyl-[acyl-carrier-protein] reductase (NADH)); 2.3.1.-

The same reaction in each source database:
- MetaCyc RXN1G-395 (trans-eicos-2-enoyl-[acyl-carrier protein] reductase (NADPH, B-specific)): an arachidoyl-[acp] + NAD+ <= a (2E)-icos-2-enoyl-[acp] + NADH + H+
- ModelSEED rxn26644 (trans-eicos-2-enoyl-[acyl-carrier protein] reductase (NADPH, B-specific); RXN1G-395.c): NADH + H+ + a trans-eicos-2-enoyl-[acp] = NAD + Arachidoyl-ACPs
